Organism: Erythrobacter litoralis (strain HTCC2594)

Sub-pathway: UDP from UMP (UMPK route)
Step 1 of 1: Uridylate kinase, gene pyrH (ELI_03785), UniProt Q2NBU2, EC 2.7.4.22
  UMP + ATP = UDP + ADP [RHEA:24400]
  Regulation: Inhibited by UTP.
  Location: Cytoplasm
  Function: Catalyzes the reversible phosphorylation of UMP to UDP.
  Evidence for the pathway: by sequence model

Sub-pathway: CTP from UDP
Step 2 of 2: CTP synthase, gene pyrG (ELI_06460), UniProt Q2NAA7, EC 6.3.4.2
  UTP + L-glutamine + ATP + H2O = CTP + L-glutamate + ADP + phosphate + 2 H(+) [RHEA:26426]
  L-glutamine + H2O = L-glutamate + NH4(+) [RHEA:15889]
  UTP + NH4(+) + ATP = CTP + ADP + phosphate + 2 H(+) [RHEA:16597]
  Regulation: Allosterically activated by GTP, when glutamine is the substrate; GTP has no effect on the reaction when ammonia is the substrate. The allosteric effector GTP functions by stabilizing the protein conformation that binds the tetrahedral intermediate(s) formed during glutamine hydrolysis. Inhibited by the product CTP, via allosteric rather than competitive inhibition.
  Evidence for the pathway: by sequence model

Pathway: CTP biosynthesis via de novo pathway (pyrimidine metabolism) in Erythrobacter litoralis (strain HTCC2594).
